Ligands:
Approved drug: amodiaquine (pIC50 8.0; plasmodium falciparum v1/s; [3H]-hypoxanthine incorporation; PMID 22363211)
Approved drug: amodiaquine (pIC50 8.3; plasmodium falciparum d6; [3H]-hypoxanthine incorporation; PMID 22363211)
Approved drug: amodiaquine (pIC50 8.2; plasmodium falciparum tm90c2a; [3H]-hypoxanthine incorporation; PMID 22363211)
Approved drug: amodiaquine (pIC50 8.0; plasmodium falciparum 7g8; [3H]-hypoxanthine incorporation; PMID 22363211)
Approved drug: amodiaquine (pIC50 8.1; plasmodium falciparum k1; [3H]-hypoxanthine incorporation; PMID 22363211)
Approved drug: amodiaquine (pIC50 8.4; plasmodium falciparum nf54; [3H]-hypoxanthine incorporation; PMID 22363211)
Approved drug: amodiaquine (pIC50 8.0; plasmodium falciparum w2; [3H]-hypoxanthine incorporation; PMID 22363211)
Approved drug: artemether (pIC50 8.5; plasmodium falciparum v1/s; [3H]-hypoxanthine incorporation; PMID 22363211)
Approved drug: artemether (pIC50 8.5; plasmodium falciparum nf54; [3H]-hypoxanthine incorporation; PMID 22363211)
Approved drug: artemether (pIC50 8.7; plasmodium falciparum k1; [3H]-hypoxanthine incorporation; PMID 22363211)
Approved drug: artemether (pIC50 8.5; plasmodium falciparum w2; [3H]-hypoxanthine incorporation; PMID 22363211)
Approved drug: artemether (pIC50 8.9; plasmodium falciparum 7g8; [3H]-hypoxanthine incorporation; PMID 22363211)
Approved drug: artemether (pIC50 8.3; plasmodium falciparum tm90c2a; [3H]-hypoxanthine incorporation; PMID 22363211)
Approved drug: artemether (pIC50 8.5; plasmodium falciparum d6; [3H]-hypoxanthine incorporation; PMID 22363211)
Approved drug: artenimol (pIC50 9.0; plasmodium falciparum tm90c2a; [3H]-hypoxanthine incorporation; PMID 22363211)
Approved drug: artenimol (pIC50 9.0; plasmodium falciparum nf54; [3H]-hypoxanthine incorporation; PMID 22363211)
Approved drug: artenimol (pIC50 8.9; plasmodium falciparum w2; [3H]-hypoxanthine incorporation; PMID 22363211)
Approved drug: artenimol (pIC50 9.1; plasmodium falciparum 7g8; [3H]-hypoxanthine incorporation; PMID 22363211)
Approved drug: artenimol (pIC50 9.0; plasmodium falciparum v1/s; [3H]-hypoxanthine incorporation; PMID 22363211)
Approved drug: artenimol (pIC50 8.8; plasmodium falciparum d6; [3H]-hypoxanthine incorporation; PMID 22363211)
Approved drug: artenimol (pIC50 9.1; plasmodium falciparum k1; [3H]-hypoxanthine incorporation; PMID 22363211)
Approved drug: artesunate (pIC50 8.6; plasmodium falciparum k1; [3H]-hypoxanthine incorporation; PMID 22363211)
Approved drug: artesunate (pIC50 8.3; plasmodium falciparum d6; [3H]-hypoxanthine incorporation; PMID 22363211)
Approved drug: artesunate (pIC50 8.4; plasmodium falciparum tm90c2a; [3H]-hypoxanthine incorporation; PMID 22363211)
Approved drug: artesunate (pIC50 8.5; plasmodium falciparum w2; [3H]-hypoxanthine incorporation; PMID 22363211)
Approved drug: artesunate (pIC50 8.5; plasmodium falciparum nf54; [3H]-hypoxanthine incorporation; PMID 22363211)
Approved drug: artesunate (pIC50 8.7; plasmodium falciparum 7g8; [3H]-hypoxanthine incorporation; PMID 22363211)
Approved drug: artesunate (pIC50 8.5; plasmodium falciparum v1/s; [3H]-hypoxanthine incorporation; PMID 22363211)
Approved drug: azithromycin (pIC50 5.8; plasmodium falciparum w2; FACS analysis following 48 hours in culture (second-generation rings); PMID 17698630)
Approved drug: azithromycin (pIC50 5.1; plasmodium falciparum 3d7; FACS analysis following 48 hours in culture (second-generation rings); PMID 17698630)
Approved drug: azithromycin (pIC50 7.5; plasmodium falciparum w2; FACS analysis following 96 hours in culture (third-generation rings); PMID 17698630)
Approved drug: azithromycin (pIC50 7.3; plasmodium falciparum 3d7; FACS analysis following 96 hours in culture (third-generation rings); PMID 17698630)
Approved drug: chloroquine (pIC50 8.1; plasmodium falciparum d6; [3H]-hypoxanthine incorporation; PMID 22363211)
Approved drug: chloroquine (pIC50 6.7; plasmodium falciparum k1; [3H]-hypoxanthine incorporation; PMID 22363211)
Approved drug: chloroquine (pIC50 6.6; plasmodium falciparum w2; [3H]-hypoxanthine incorporation; PMID 22363211)
Approved drug: chloroquine (pIC50 7.0; plasmodium falciparum tm90c2a; [3H]-hypoxanthine incorporation; PMID 22363211)
Approved drug: chloroquine (pIC50 7.2; plasmodium falciparum 7g8; [3H]-hypoxanthine incorporation; PMID 22363211)
Approved drug: chloroquine (pIC50 7.9; plasmodium falciparum nf54; [3H]-hypoxanthine incorporation; PMID 22363211)
Approved drug: chloroquine (pIC50 6.5; plasmodium falciparum v1/s; [3H]-hypoxanthine incorporation; PMID 22363211)
Approved drug: clindamycin (pIC50 4.0; plasmodium falciparum 3d7; FACS analysis following 48 hours in culture (second-generation rings); PMID 17698630)
Approved drug: clindamycin (pIC50 8.1; plasmodium falciparum 3d7; FACS analysis following 96 hours in culture (third-generation rings); PMID 17698630)
Approved drug: clindamycin (pIC50 4.0; plasmodium falciparum w2; FACS analysis following 48 hours in culture (second-generation rings); PMID 17698630)
Approved drug: clindamycin (pIC50 8.5; plasmodium falciparum w2; FACS analysis following 96 hours in culture (third-generation rings); PMID 17698630)
Approved drug: doxycycline (pIC50 7.3; plasmodium falciparum 3d7; FACS analysis following 96 hours in culture (third-generation rings); PMID 17698630)
Approved drug: doxycycline (pIC50 7.7; plasmodium falciparum w2; FACS analysis following 96 hours in culture (third-generation rings); PMID 17698630)
Approved drug: doxycycline (pIC50 6.3; plasmodium falciparum 3d7; FACS analysis following 48 hours in culture (second-generation rings); PMID 17698630)
Approved drug: doxycycline (pIC50 6.5; plasmodium falciparum w2; FACS analysis following 48 hours in culture (second-generation rings); PMID 17698630)
Approved drug: halofantrine (pIC50 9.1; plasmodium falciparum d6; [3H]-hypoxanthine incorporation; PMID 22363211)
Approved drug: halofantrine (pIC50 9.7; plasmodium falciparum 7g8; [3H]-hypoxanthine incorporation; PMID 22363211)
Approved drug: halofantrine (pIC50 9.7; plasmodium falciparum k1; [3H]-hypoxanthine incorporation; PMID 22363211)
Approved drug: halofantrine (pIC50 9.5; plasmodium falciparum v1/s; [3H]-hypoxanthine incorporation; PMID 22363211)
Approved drug: halofantrine (pIC50 9.1; plasmodium falciparum nf54; [3H]-hypoxanthine incorporation; PMID 22363211)
Approved drug: halofantrine (pIC50 9.5; plasmodium falciparum w2; [3H]-hypoxanthine incorporation; PMID 22363211)
Approved drug: halofantrine (pIC50 9.0; plasmodium falciparum tm90c2a; [3H]-hypoxanthine incorporation; PMID 22363211)
Approved drug: hydroxychloroquine (pIC50 6.2; plasmodium falciparum tm90c2a; [3H]-hypoxanthine incorporation; PMID 22363211)
Approved drug: hydroxychloroquine (pIC50 6.0; plasmodium falciparum k1; [3H]-hypoxanthine incorporation; PMID 22363211)
Approved drug: hydroxychloroquine (pIC50 5.9; plasmodium falciparum w2; [3H]-hypoxanthine incorporation; PMID 22363211)
Approved drug: hydroxychloroquine (pIC50 5.8; plasmodium falciparum v1/s; [3H]-hypoxanthine incorporation; PMID 22363211)
Approved drug: hydroxychloroquine (pIC50 6.4; plasmodium falciparum 7g8; [3H]-hypoxanthine incorporation; PMID 22363211)
Approved drug: hydroxychloroquine (pIC50 7.8; plasmodium falciparum nf54; [3H]-hypoxanthine incorporation; PMID 22363211)
Approved drug: hydroxychloroquine (pIC50 7.8; plasmodium falciparum d6; [3H]-hypoxanthine incorporation; PMID 22363211)
Approved drug: lumefantrine (pIC50 8.6; plasmodium falciparum nf54; [3H]-hypoxanthine incorporation; PMID 22363211)
Approved drug: lumefantrine (pIC50 8.9; plasmodium falciparum v1/s; [3H]-hypoxanthine incorporation; PMID 22363211)
Approved drug: lumefantrine (pIC50 8.4; plasmodium falciparum d6; [3H]-hypoxanthine incorporation; PMID 22363211)
Approved drug: lumefantrine (pIC50 8.9; plasmodium falciparum 7g8; [3H]-hypoxanthine incorporation; PMID 22363211)
Approved drug: lumefantrine (pIC50 9.0; plasmodium falciparum k1; [3H]-hypoxanthine incorporation; PMID 22363211)
Approved drug: lumefantrine (pIC50 8.2; plasmodium falciparum tm90c2a; [3H]-hypoxanthine incorporation; PMID 22363211)
Approved drug: lumefantrine (pIC50 8.8; plasmodium falciparum w2; [3H]-hypoxanthine incorporation; PMID 22363211)
Approved drug: mefloquine (pIC50 8.0; plasmodium falciparum nf54; [3H]-hypoxanthine incorporation; PMID 22363211)
Approved drug: mefloquine (pIC50 8.4; plasmodium falciparum w2; [3H]-hypoxanthine incorporation; PMID 22363211)
Approved drug: mefloquine (pIC50 8.5; plasmodium falciparum 7g8; [3H]-hypoxanthine incorporation; PMID 22363211)
Approved drug: mefloquine (pIC50 8.1; plasmodium falciparum d6; [3H]-hypoxanthine incorporation; PMID 22363211)
Approved drug: mefloquine (pIC50 7.8; plasmodium falciparum tm90c2a; [3H]-hypoxanthine incorporation; PMID 22363211)
Approved drug: mefloquine (pIC50 8.2; plasmodium falciparum v1/s; [3H]-hypoxanthine incorporation; PMID 22363211)
Approved drug: mefloquine (pIC50 8.4; plasmodium falciparum k1; [3H]-hypoxanthine incorporation; PMID 22363211)
Approved drug: piperaquine (pIC50 8.0; plasmodium falciparum w2; [3H]-hypoxanthine incorporation; PMID 22363211)
Approved drug: piperaquine (pIC50 8.0; plasmodium falciparum v1/s; [3H]-hypoxanthine incorporation; PMID 22363211)
Approved drug: piperaquine (pIC50 8.1; plasmodium falciparum d6; [3H]-hypoxanthine incorporation; PMID 22363211)
Approved drug: piperaquine (pIC50 8.1; plasmodium falciparum tm90c2a; [3H]-hypoxanthine incorporation; PMID 22363211)
Approved drug: piperaquine (pIC50 8.1; plasmodium falciparum 7g8; [3H]-hypoxanthine incorporation; PMID 22363211)
Approved drug: piperaquine (pIC50 8.1; plasmodium falciparum k1; [3H]-hypoxanthine incorporation; PMID 22363211)
Approved drug: piperaquine (pIC50 8.1; plasmodium falciparum nf54; [3H]-hypoxanthine incorporation; PMID 22363211)
Approved drug: primaquine (pIC50 6.4; plasmodium falciparum 7g8; [3H]-hypoxanthine incorporation; PMID 22363211)
Approved drug: primaquine (pIC50 6.2; plasmodium falciparum tm90c2a; [3H]-hypoxanthine incorporation; PMID 22363211)
Approved drug: primaquine (pIC50 6.2; plasmodium falciparum k1; [3H]-hypoxanthine incorporation; PMID 22363211)
Approved drug: primaquine (pIC50 6.3; plasmodium falciparum v1/s; [3H]-hypoxanthine incorporation; PMID 22363211)
Approved drug: primaquine (pIC50 5.8; plasmodium falciparum d6; [3H]-hypoxanthine incorporation; PMID 22363211)
Approved drug: primaquine (pIC50 6.4; plasmodium cynomolgi; P. cynomolgi infected primary rhesus hepatocyte assay, >90% inhibition of schizonts at 10µM; PMID 24366744)
Approved drug: primaquine (pIC50 6.1; plasmodium cynomolgi; P. cynomolgi infected primary rhesus hepatocyte assay, >90% inhibition of hypnozoites at 10µM; PMID 24366744)
Approved drug: primaquine (pIC50 6.2; plasmodium falciparum w2; [3H]-hypoxanthine incorporation; PMID 22363211)
Approved drug: primaquine (pIC50 5.9; plasmodium falciparum nf54; [3H]-hypoxanthine incorporation; PMID 22363211)
Approved drug: tafenoquine (pIC50 6.7; plasmodium falciparum w2; [3H]-hypoxanthine incorporation; PMID 10049273)
Approved drug: tafenoquine (plasmodium cynomolgi; P. cynomolgi infected primary rhesus hepatocyte assay, >90% inhibition of schizonts at 10µM; PMID 24366744)
Approved drug: tafenoquine (pIC50 5.8; plasmodium falciparum d6; [3H]-hypoxanthine incorporation; PMID 10049273)
Approved drug: tafenoquine (plasmodium cynomolgi; P. cynomolgi infected primary rhesus hepatocyte assay, 70-90% inhibition of hypnozoites at 10µM; PMID 24366744)
ACT-451840 (pIC50 9.3; plasmodium falciparum d6; [3H]-hypoxanthine incorporation; PMID 27701420)
ACT-451840 (pIC50 9.5; plasmodium falciparum k1; [3H]-hypoxanthine incorporation; PMID 27701420)
ACT-451840 (pIC50 9.4; plasmodium falciparum nf54; [3H]-hypoxanthine incorporation; PMID 27701420)
ACT-451840 (pIC50 9.5; plasmodium falciparum 7g8; [3H]-hypoxanthine incorporation; PMID 27701420)
ACT-451840 (pIC50 9.5; plasmodium falciparum v1/s; [3H]-hypoxanthine incorporation; PMID 27701420)
ACT-451840 (pIC50 9.0; plasmodium falciparum tm90c2a; [3H]-hypoxanthine incorporation; PMID 27701420)
ACT-451840 (pIC50 9.7; plasmodium falciparum w2; [3H]-hypoxanthine incorporation; PMID 27701420)
ACT-451840 (pIC50 8.2; plasmodium falciparum nf54; male gamete formation from the gametocyte stage; PMID 27701420)
ACT-451840 (pIC50 7.5; plasmodium falciparum; Indirect mode: dose-dependent inhibition of oocyst development in the mosquito was observed. Direct mode: no activity at concentrations up to 1 μM; PMID 27701420)
AN13762 (pIC50 7.1; plasmodium falciparum hb3; [3H]-hypoxanthine incorporation; PMID 28635296)
AN13762 (pIC50 7.5; plasmodium falciparum w2; FACS analysis (YOYO-1 staining); PMID 28635296)
AN13762 (pIC50 7.3; plasmodium falciparum dd2; [3H]-hypoxanthine incorporation; PMID 28635296)
AN13762 (pIC50 7.2; plasmodium falciparum tm90c2a; [3H]-hypoxanthine incorporation; PMID 28635296)
AN13762 (pIC50 7.4; plasmodium falciparum nf54; [3H]-hypoxanthine incorporation; PMID 28635296)
AN13762 (pIC50 7.2; plasmodium falciparum k1; [3H]-hypoxanthine incorporation; PMID 28635296)
AN13762 (pIC50 7.4; plasmodium falciparum 3d7; [3H]-hypoxanthine incorporation; PMID 28635296)
AN13762 (pIC50 7.2; plasmodium falciparum v1/s; [3H]-hypoxanthine incorporation; PMID 28635296)
AN13762 (pIC50 7.5; plasmodium falciparum 7g8; [3H]-hypoxanthine incorporation; PMID 28635296)
AN13762 (pIC50 7.2; plasmodium falciparum d6; [3H]-hypoxanthine incorporation; PMID 28635296)
AQ-13 (pIC50 8.1; plasmodium falciparum d6; [3H]-hypoxanthine incorporation; PMID 22363211)
AQ-13 (pIC50 8.3; plasmodium falciparum nf54; [3H]-hypoxanthine incorporation; PMID 22363211)
AQ-13 (pIC50 7.6; plasmodium falciparum w2; [3H]-hypoxanthine incorporation; PMID 22363211)
AQ-13 (pIC50 7.7; plasmodium falciparum k1; [3H]-hypoxanthine incorporation; PMID 22363211)
AQ-13 (pIC50 8.0; plasmodium falciparum tm90c2a; [3H]-hypoxanthine incorporation; PMID 22363211)
AQ-13 (pIC50 7.5; plasmodium falciparum v1/s; [3H]-hypoxanthine incorporation; PMID 22363211)
AQ-13 (pIC50 7.8; plasmodium falciparum 7g8; [3H]-hypoxanthine incorporation; PMID 22363211)
BCH070 (pIC50 6.1; plasmodium falciparum dd2; PMID 31616928)
BCH070 (pIC50 5.6; plasmodium falciparum 3d7; SYBR Green I fluorescence; PMID 31616928)
E209 (pIC50 8.5; plasmodium falciparum 7g8; [3H]-hypoxanthine incorporation; PMID 28537265)
E209 (pIC50 7.8; plasmodium falciparum; determined by the reduction in oocyst mean intensity. A corresponding ~60 and 90% transmission blocking activity (defined as the percentage of mosquitoes with no observed oocysts) was determined at 100nM and 1µM, respectively; PMID 28537265)
E209 (pIC50 8.3; plasmodium falciparum nf54; [3H]-hypoxanthine incorporation; PMID 28537265)
E209 (pIC50 8.4; plasmodium falciparum k1; [3H]-hypoxanthine incorporation; PMID 28537265)
E209 (pIC50 8.4; plasmodium falciparum hb3; [3H]-hypoxanthine incorporation; PMID 28537265)
E209 (pIC50 8.1; plasmodium falciparum tm90c2b; [3H]-hypoxanthine incorporation; PMID 28537265)
E209 (pIC50 8.3; plasmodium falciparum 3d7; [3H]-hypoxanthine incorporation; PMID 28537265)
E209 (pIC50 8.1; plasmodium falciparum dd2; [3H]-hypoxanthine incorporation; PMID 28537265)
E209 (pIC50 8.4; plasmodium falciparum v1/s; [3H]-hypoxanthine incorporation; PMID 28537265)
E209 (pIC50 8.1; plasmodium falciparum d6; [3H]-hypoxanthine incorporation; PMID 28537265)
GSK369796 (plasmodium falciparum; Total inhibition of exflagellation following 24hour exposure of mature gametocytes to 10µM GSK369796; PMID 22363211)
GSK369796 (pIC50 7.9; plasmodium falciparum hb3; [3H]-hypoxanthine incorporation; PMID 19222165)
GSK369796 (pIC50 8.4; plasmodium falciparum 7g8; [3H]-hypoxanthine incorporation; PMID 22363211)
GSK369796 (pIC50 8.3; plasmodium falciparum nf54; [3H]-hypoxanthine incorporation; PMID 22363211)
GSK369796 (pIC50 7.8; plasmodium falciparum v1/s; [3H]-hypoxanthine incorporation; PMID 22363211)
GSK369796 (pIC50 8.2; plasmodium falciparum d6; [3H]-hypoxanthine incorporation; PMID 22363211)
GSK369796 (pIC50 8.0; plasmodium falciparum w2; [3H]-hypoxanthine incorporation; PMID 22363211)
GSK369796 (pIC50 7.9; plasmodium falciparum k1; [3H]-hypoxanthine incorporation; PMID 22363211)
GSK369796 (pIC50 8.2; plasmodium falciparum tm90c2a; [3H]-hypoxanthine incorporation; PMID 22363211)
GSK369796 (pIC50 7.9; plasmodium falciparum 3d7; [3H]-hypoxanthine incorporation; PMID 19222165)
GSK369796 (pIC50 7.9; plasmodium falciparum k1; [3H]-hypoxanthine incorporation; PMID 19222165)
INE963 (pEC50 8.5; plasmodium falciparum 3d7; [3H]-hypoxanthine incorporation; PMID 35229610)
INE963 (pEC50 8.2; plasmodium falciparum 3d7; SYBR green assay; PMID 35229610)
JPC-3210 (pIC50 8.1; plasmodium falciparum d6; PMID 26856849)
JPC-3210 (pIC50 7.8; plasmodium falciparum tm91c235; PMID 26856849)
JPC-3210 (pIC50 8.1; plasmodium falciparum 7g8; PMID 26856849)
MK-4815 (pIC50 7.5; plasmodium falciparum 3d7; [3H]-hypoxanthine incorporation; PMID 22314528)
MK-4815 (pIC50 8.4; plasmodium falciparum k1; [3H]-hypoxanthine incorporation; PMID 22314528)
MK-4815 (pIC50 7.4; plasmodium falciparum nf54; [3H]-hypoxanthine incorporation; PMID 22314528)
MK-4815 (pIC50 8.0; plasmodium falciparum fcr3; [3H]-hypoxanthine incorporation; PMID 22314528)
MK-4815 (pIC50 8.1; plasmodium falciparum v1/s; [3H]-hypoxanthine incorporation; PMID 22314528)
MK-4815 (pIC50 7.4; plasmodium falciparum dd2; [3H]-hypoxanthine incorporation; PMID 22314528)
MMV688533 (pIC50 8.0; plasmodium falciparum fc27; SYBR Green I assay (72h); PMID 34290058)
MMV688533 (pIC50 8.7; plasmodium falciparum 3d7; SYBR Green I assay (72h); PMID 34290058)
MMV688533 (pIC50 7.7; plasmodium falciparum k1; SYBR Green I assay (72h); PMID 34290058)
MMV688533 (pIC50 8.5; plasmodium falciparum dd2; SYBR Green I assay (72h); PMID 34290058)
NPC1161B (plasmodium cynomolgi; P. cynomolgi infected primary rhesus hepatocyte assay, >90% inhibition of hypnozoites at 10µM; PMID 24366744)
NPC1161B (plasmodium cynomolgi; P. cynomolgi infected primary rhesus hepatocyte assay, >90% inhibition of schizonts at 10µM; PMID 24366744)
OSM-S-38 (pIC50 8.4; plasmodium falciparum 3d7; PMID 27800551)
OSM-S-38 (pIC50 7.7; plasmodium berghei; PMID 27800551)
OSM-S-38 (pIC50 7.1; plasmodium falciparum 3d7; PMID 27800551)
SC83288 (pIC50 8.1; plasmodium falciparum 3d7; PMID 28139658)
SC83288 (pIC50 8.2; plasmodium falciparum fcr3; PMID 28139658)
SC83288 (pIC50 8.5; plasmodium falciparum dd2; PMID 28139658)
SC83288 (pIC50 8.0; plasmodium falciparum 7g8; PMID 28139658)
SC83288 (pIC50 8.3; plasmodium falciparum k1; PMID 28139658)
SC83288 (pIC50 8.7; plasmodium falciparum nf54; PMID 28139658)
SQ-109 (plasmodium falciparum; ≥80% inhibition of male gamete exflagellation following 48hour exposure of mature gametocytes to 2µM SQ-109; PMID 33431834)
SQ-109 (pIC50 7.0; plasmodium falciparum nf54; PMID 33431834)
albitiazolium (pIC50 8.6; plasmodium falciparum 3d7; PMID 15492221)
artefenomel (plasmodium falciparum; >60% inhibition of exflagellation following 24hour exposure of mature gametocytes to 10µM artefenomel; PMID 22363211)
artefenomel (pIC50 8.7; plasmodium falciparum nf54; [3H]-hypoxanthine incorporation; PMID 21300861)
artefenomel (pIC50 8.8; plasmodium falciparum k1; [3H]-hypoxanthine incorporation; PMID 21300861)
arteflene (pIC50 7.4; plasmodium falciparum hb3; [3H]-hypoxanthine incorporation, measured after 72 hours in culture; PMID 7899802)
arteflene (pIC50 7.6; plasmodium falciparum fcr3; [3H]-hypoxanthine incorporation, measured after 48 hours in culture; PMID 7899802)
arteflene (pIC50 7.5; plasmodium falciparum w2; [3H]-hypoxanthine incorporation, measured after 72 hours in culture; PMID 7899802)
arteflene (pIC50 7.5; plasmodium falciparum k1; [3H]-hypoxanthine incorporation, measured after 48 hours in culture; PMID 7899802)
arteflene (pIC50 7.7; plasmodium falciparum w2; [3H]-hypoxanthine incorporation, measured after 48 hours in culture; PMID 7899802)
arteflene (pIC50 7.5; plasmodium falciparum hb3; [3H]-hypoxanthine incorporation, measured after 48 hours in culture; PMID 7899802)
arteflene (pIC50 7.3; plasmodium falciparum nf54; [3H]-hypoxanthine incorporation, measured after 48 hours in culture; PMID 7899802)
arteflene (pIC50 7.5; plasmodium falciparum k1; [3H]-hypoxanthine incorporation, measured after 72 hours in culture; PMID 7899802)
arteflene (pIC50 7.3; plasmodium falciparum nf54; [3H]-hypoxanthine incorporation, measured after 72 hours in culture; PMID 7899802)
arteflene (pIC50 7.7; plasmodium falciparum fcr3; [3H]-hypoxanthine incorporation, measured after 72 hours in culture; PMID 7899802)
artemisinin (pIC50 8.5; plasmodium falciparum 7g8; [3H]-hypoxanthine incorporation; PMID 22363211)
artemisinin (pIC50 9.2; plasmodium falciparum v1/s; [3H]-hypoxanthine incorporation; PMID 22363211)
artemisinin (pIC50 8.2; plasmodium falciparum nf54; [3H]-hypoxanthine incorporation; PMID 22363211)
artemisinin (pIC50 8.3; plasmodium falciparum k1; [3H]-hypoxanthine incorporation; PMID 22363211)
artemisinin (pIC50 9.1; plasmodium falciparum d6; [3H]-hypoxanthine incorporation; PMID 22363211)
artemisinin (pIC50 8.1; plasmodium falciparum w2; [3H]-hypoxanthine incorporation; PMID 22363211)
artemisinin (pIC50 7.8; plasmodium falciparum tm90c2a; [3H]-hypoxanthine incorporation; PMID 22363211)
artemotil (pIC50 8.8; plasmodium falciparum d6; [3H]-hypoxanthine incorporation; PMID 8470775)
artemotil (pIC50 8.8; plasmodium falciparum w2; [3H]-hypoxanthine incorporation; PMID 8470775)
boromycin (pIC50 9.1; plasmodium falciparum 3d7; PMID 35096650)
boromycin (pIC50 9.1; plasmodium falciparum k1; PMID 35096650)
boromycin (pIC50 9.4; plasmodium falciparum 7g8; PMID 35096650)
boromycin (pIC50 9.2; plasmodium falciparum dd2; PMID 35096650)
boromycin (pIC50 8.1; plasmodium falciparum 3d7; PMID 35096650)
bulaquine (plasmodium cynomolgi; P. cynomolgi infected primary rhesus hepatocyte assay, >90% inhibition of hypnozoites at 10µM; PMID 24366744)
bulaquine (plasmodium cynomolgi; P. cynomolgi infected primary rhesus hepatocyte assay, >90% inhibition of schizonts at 10µM; PMID 24366744)
chlorotonil A (pIC50 7.7; plasmodium falciparum dd2; PMID 25114138)
chlorotonil A (pIC50 7.5; plasmodium falciparum 3d7; using an in vitro bioluminescence assay; PMID 25114138)
chlorotonil A (pIC50 8.0; plasmodium falciparum 3d7; PMID 25114138)
compound 2 [PMID: 33085774] (pIC50 8.1; plasmodium falciparum w2; [3H]-hypoxanthine incorporation; PMID 33085774)
compound 2 [PMID: 33085774] (pIC50 8.2; plasmodium falciparum 3d7; [3H]-hypoxanthine incorporation; PMID 33085774)
compound 2 [PMID: 33085774] (pIC50 8.3; plasmodium falciparum v1/s; [3H]-hypoxanthine incorporation; PMID 33085774)
compound 2 [PMID: 33085774] (pIC50 8.3; plasmodium falciparum fcr3; [3H]-hypoxanthine incorporation; PMID 33085774)
compound 2 [PMID: 33085774] (pIC50 8.2; plasmodium falciparum dd2; [3H]-hypoxanthine incorporation; PMID 33085774)
compound 2 [PMID: 33085774] (pIC50 8.3; plasmodium falciparum k1; [3H]-hypoxanthine incorporation; PMID 33085774)
compound 2 [PMID: 33085774] (pIC50 8.5; plasmodium falciparum 7g8; [3H]-hypoxanthine incorporation; PMID 33085774)
compound 24 [PMID: 32959656] (pEC50 8.0; plasmodium falciparum dd2; SYBR Green I assay; PMID 32959656)
compound 24 [PMID: 32959656] (pEC50 6.3; plasmodium falciparum 3d7; PMID 32959656)
compound 24 [PMID: 32959656] (pEC50 7.8; plasmodium falciparum 3d7; SYBR Green I assay; PMID 32959656)
compound 24 [PMID: 32959656] (pEC50 6.4; plasmodium falciparum 3d7; PMID 32959656)
compound 28 [PMID: 31188540] (pEC50 8.1; plasmodium falciparum 3d7; PMID 31188540)
compound 3 [PMID: 32258933] (pIC50 7.3; plasmodium falciparum k1; Lactate dehydrogenase (pLDH) assay; PMID 32258933)
compound 3 [PMID: 32258933] (pIC50 7.2; plasmodium falciparum nf54; Lactate dehydrogenase (pLDH) assay; PMID 32258933)
compound 4 [WO2022008639A1] (pIC50 8.4; plasmodium falciparum 3d7; SYBER Green assay (72h))
ferroquine (pIC50 9.4; plasmodium falciparum; [3H]-hypoxanthine incorporation. Strain SGE2 (Zaire) designated as chloroquine sensitive.; PMID 9371235)
ganaplacide (pIC50 8.1; plasmodium falciparum w2; SYBR Green assay; PMID 24913172)
ganaplacide (pIC50 8.1; plasmodium falciparum dd2; SYBR Green assay; PMID 24913172)
ganaplacide (plasmodium falciparum nf54; Oocyst count: >90% reduction of oocyst numbers at a concentration of 500 nM; PMID 24913172)
ganaplacide (pIC50 8.2; plasmodium falciparum 7g8; SYBR Green assay; PMID 24913172)
ganaplacide (pIC50 7.9; plasmodium falciparum tm91c235; SYBR Green assay; PMID 24913172)
ganaplacide (pIC50 7.8; plasmodium falciparum nf54; SYBR Green assay; PMID 24913172)
ganaplacide (pIC50 8.1; plasmodium falciparum k1; SYBR Green assay; PMID 24913172)
ganaplacide (pIC50 8.7; plasmodium yoelii; Sporozoite hepatocyte invasion assay; PMID 24913172)
ganaplacide (pIC50 8.0; plasmodium falciparum d6; SYBR Green assay; PMID 24913172)
ganaplacide (plasmodium falciparum nf54; Giemsa-stained blood film counts: potent inhibiton of gametocyte maturation at concentrations as low as 50 nM; PMID 24913172)
ganaplacide (pIC50 8.1; plasmodium falciparum fcr3; SYBR Green assay; PMID 24913172)
ganaplacide (pIC50 8.1; plasmodium falciparum 3d7; SYBR Green assay; PMID 24913172)
ganaplacide (pIC50 7.8; plasmodium falciparum hb3; SYBR Green assay; PMID 24913172)
luteolin (pIC50 5.0; plasmodium falciparum 3d7; [3H]-hypoxanthine incorporation; PMID 18710482)
luteolin (pIC50 4.9; plasmodium falciparum 7g8; [3H]-hypoxanthine incorporation; PMID 18710482)
mepacrine (pIC50 8.1; plasmodium falciparum nf54; [3H]-hypoxanthine incorporation; PMID 9182108)
mepacrine (pIC50 7.4; plasmodium falciparum k1; [3H]-hypoxanthine incorporation; PMID 9182108)
methnaridine (pIC50 8.2; plasmodium falciparum dd2; SYBR Green I assay; PMID 32959888)
methnaridine (pIC50 8.2; plasmodium falciparum 3d7; SYBR Green I assay; PMID 32959888)
naphthoquine (pIC50 8.5; plasmodium falciparum d6; [3H]-hypoxanthine incorporation; PMID 22363211)
naphthoquine (pIC50 8.5; plasmodium falciparum nf54; [3H]-hypoxanthine incorporation; PMID 22363211)
naphthoquine (pIC50 8.3; plasmodium falciparum w2; [3H]-hypoxanthine incorporation; PMID 22363211)
naphthoquine (pIC50 8.7; plasmodium falciparum 7g8; [3H]-hypoxanthine incorporation; PMID 22363211)
naphthoquine (pIC50 8.4; plasmodium falciparum k1; [3H]-hypoxanthine incorporation; PMID 22363211)
naphthoquine (pIC50 8.3; plasmodium falciparum tm90c2a; [3H]-hypoxanthine incorporation; PMID 22363211)
naphthoquine (pIC50 8.6; plasmodium falciparum v1/s; [3H]-hypoxanthine incorporation; PMID 22363211)
pyronaridine (pIC50 8.3; plasmodium falciparum nf54; [3H]-hypoxanthine incorporation; PMID 22363211)
pyronaridine (pIC50 8.0; plasmodium falciparum w2; [3H]-hypoxanthine incorporation; PMID 22363211)
pyronaridine (pIC50 8.2; plasmodium falciparum 7g8; [3H]-hypoxanthine incorporation; PMID 22363211)
pyronaridine (pIC50 8.3; plasmodium falciparum tm90c2a; [3H]-hypoxanthine incorporation; PMID 22363211)
pyronaridine (pIC50 8.2; plasmodium falciparum v1/s; [3H]-hypoxanthine incorporation; PMID 22363211)
pyronaridine (pIC50 8.4; plasmodium falciparum d6; [3H]-hypoxanthine incorporation; PMID 22363211)
pyronaridine (pIC50 8.2; plasmodium falciparum k1; [3H]-hypoxanthine incorporation; PMID 22363211)
tebuquine (pIC50 7.7; plasmodium falciparum k1; [3H]-hypoxanthine incorporation; PMID 9046333)
tebuquine (pIC50 9.1; plasmodium falciparum hb3; [3H]-hypoxanthine incorporation; PMID 9046333)